Organism: Homo sapiens
Assembly: Heterotetramer

Components:
1. CCNC (Cyclin-C, UniProt P24863), 1 copy
2. MED12 (Mediator of RNA polymerase II transcription subunit 12, UniProt Q93074), 1 copy
3. CDK19 (Cyclin-dependent kinase 19, UniProt Q9BWU1), 1 copy
4. MED13 (Mediator of RNA polymerase II transcription subunit 13, UniProt Q9UHV7), 1 copy

EC: 2.7.11.22
Rhea reactions: RHEA:46608, RHEA:17989
Evidence: biological system reconstruction evidence based on paralogy evidence used in manual assertion (ECO:0005546)
References: PMID 22117896, PMID 23563140

Complex: CKM complex variant 2
Complex Portal accession: CPX-3263
Also called: CDK19 kinase module variant 2; CDK kinase module

Reversibly associates with the Mediator complex (CPX-3227). Mediator lacking the CKM complex has a stimulatory effect on basal transcription. In contrast, Mediator containing the sub-complex represses basal transcription. This effect is independent of kinase activity but binding of the complex to Mediator may interfere with RNAPII recruitment and repress transcription re-initiation. Variant 1 and 2 have been shown to regulate different, but overlapping sets of target genes. Other variants of this complex may exist, containing MED12L (Q86YW9) and/or MED13L (Q71F56) but their existence has not been proven.

Gene Ontology: cyclin-dependent protein serine/threonine kinase activity (GO:0004693); mediator complex binding (GO:0036033); CKM complex (GO:1990508)